Benzoate degradation in Streptomyces coelicolor A3(2)
Subsystem of Sco-GEM, a genome-scale metabolic model of Streptomyces coelicolor A3(2). It holds 5 reactions and 10 genes.
The model file names no subsystems; reactions are grouped by the subsystem or pathway that their identifiers have in BiGG, VMH, KEGG or MetaCyc, so a group may be only a fragment of its pathway.

1. 3-oxoadipyl-CoA thiolase, EC 2.3.1.16
   CoA + 3-Oxoadipyl-CoA <=> Acetyl-CoA + Succinyl-CoA  (cytoplasm)
   Genes: 2SCG61.06c [SCO1324] or SC1C3.15c [SCO6027] or SCO6701 or pcaF [SCO6967]
   Rhea 19484; KEGG R00829; MetaNetX MNXR94967

2. 4-carboxy-4-hydroxy-2-oxoadipate aldolase;4-oxalocitramalate aldolase, EC 4.1.3.17
   2-hydroxy-4-oxobutane-1,2,4-tricarboxylate <=> Oxaloacetate + Pyruvate  (cytoplasm)
   Genes: SC7H1.10 [SCO5940]
   Rhea 28935; KEGG R00350; MetaNetX MNXR106486

3. 4-carboxymuconolactone decarboxylase, EC 4.1.1.44
   4-Carboxymuconolactone + H+ => 5-Oxo-4,5-dihydrofuran-2-acetate + CO2  (cytoplasm)
   Genes: SC3A7.07 [SCO6339] or SCO6697 or SCH18.08 [SCO3871]
   KEGG R03470; MetaNetX MNXR94999

4. cyclohexane-1-carbonyl-CoA dehydrogenase;cyclohexanecarboxyl-CoA dehydrogenase, EC 1.3.8.11
   cyclohexane-1-carbonyl-CoA + ETF-Oxidized + H+ <=> ETF-Reduced + cyclohex-1-ene-1-carbonyl-CoA  (cytoplasm)
   Genes: G_SCO6938 [SCO6938]
   KEGG R05619; MetaNetX MNXR109717, MNXR116210

5. cyclohex-1-ene-1-carbonyl-CoA dehydrogenase, EC 1.3.8.10
   cyclohex-1-ene-1-carbonyl-CoA + ETF-Oxidized + H+ <=> ETF-Reduced + cyclohex-1,5-diene-1-carbonyl-CoA  (cytoplasm)
   Genes: G_SCO3051 [SCO3051]
   KEGG R09252; MetaNetX MNXR116208, MNXR112687